Trifunctional enzyme subunit alpha, mitochondrial (gene HADHA, UniProt P40939, HMDBP00389, locus 2p23); also called 78 kDa gastrin-binding protein, Long chain 3-hydroxyacyl-CoA dehydrogenase, Long-chain enoyl-CoA hydratase, TP-alpha

Organism: Homo sapiens
EC: 2.3.1.-, 4.2.1.17, 1.1.1.211
Location: Mitochondrion
General function: Involved in oxidoreductase activity
Specific function: Bifunctional subunit.
Domains: ECH (PF00378), 3HCDH (PF00725), 3HCDH_N (PF02737)

Reactions:
(3S)-3-hydroxyacyl-CoA = trans-2(or 3)-enoyl-CoA+Water (experimental data)
A long-chain (S)-3-hydroxyacyl-CoA+NAD = a long-chain 3-oxoacyl-CoA+NADH (experimental data)
(3S)-3-Hydroxyacyl-CoA+NAD = 3-Oxoacyl-CoA+NADH+Hydrogen Ion (experimental data; R01778)
(3S)-3-Hydroxyacyl-CoA = trans-2,3-Dehydroacyl-CoA+Water (experimental data; R02685)
reaction R03026 (experimental data)
reaction R03045 (experimental data)
reaction R04137 (experimental data)
reaction R04170 (experimental data)
reaction R04204 (experimental data)
Methacrylyl-CoA + Water = (S)-3-Hydroxyisobutyryl-CoA (experimental data; R04224)
reaction R04737 (experimental data)
reaction R04738 (experimental data)
reaction R04739 (experimental data)
reaction R04740 (experimental data)
reaction R04741 (experimental data)
reaction R04743 (experimental data)
reaction R04744 (experimental data)
reaction R04745 (experimental data)
reaction R04746 (experimental data)
reaction R04748 (experimental data)
reaction R04749 (experimental data)
Crotonoyl-CoA + Water = 3-Hydroxybutyryl-CoA (experimental data; R05595)
5-Carboxy-2-pentenoyl-CoA + Water = (3S)-3-Hydroxyadipyl-CoA (experimental data; R06942)
reaction R07935 (experimental data)
(6Z,9Z,12Z,15Z,18Z,21Z)-3-Hydroxytetracosahexa-6,9,12,15,18,21-enoyl-CoA+NAD = (6Z,9Z,12Z,15Z,18Z,21Z)-3-Oxotetracosahexa-6,9,12,15,18,21-enoyl-CoA+NADH+Hydrogen Ion (experimental data; R07936)
reaction R07951 (experimental data)
reaction R07952 (experimental data)

Pathways:
beta-Alanine metabolism (map00410); Biosynthesis of unsaturated fatty acids (map01040); Butanoate metabolism (map00650); Carnitine palmitoyl transferase deficiency (I) (SMP00538); Carnitine palmitoyl transferase deficiency (II) (SMP00541); Ethylmalonic Encephalopathy (SMP00181); fatty acid beta-oxidation; Fatty acid elongation (map00062); Fatty Acid Elongation In Mitochondria (SMP00054); fatty acid metabolism; Fatty acid Metabolism (SMP00051); Glutaric Aciduria Type I (SMP00185); Long chain acyl-CoA dehydrogenase deficiency (LCAD) (SMP00539); Long-chain-3-hydroxyacyl-coa dehydrogenase deficiency (LCHAD) (SMP00544); Lysine degradation (map00310); Medium chain acyl-coa dehydrogenase deficiency (MCAD) (SMP00542); Mitochondrial Beta-Oxidation of Long Chain Saturated Fatty Acids (SMP00482); Mitochondrial Beta-Oxidation of Medium Chain Saturated Fatty Acids (SMP00481); Propanoate metabolism (map00640); Short Chain Acyl CoA Dehydrogenase Deficiency (SCAD Deficiency) (SMP00235); Trifunctional protein deficiency (SMP00545); Tryptophan metabolism (map00380); Valine, leucine and isoleucine degradation (map00280); Valproic Acid Metabolism Pathway (SMP00635); Very-long-chain acyl coa dehydrogenase deficiency (VLCAD) (SMP00540)

Associated metabolites:
3-Oxohexanoyl-CoA; (S)-Hydroxyhexanoyl-CoA; 3-Oxooctanoyl-CoA; (S)-Hydroxyoctanoyl-CoA; 3-Oxodecanoyl-CoA; (S)-Hydroxydecanoyl-CoA; 3-Oxododecanoyl-CoA; (S)-3-Hydroxydodecanoyl-CoA; 3-Oxotetradecanoyl-CoA; (S)-3-Hydroxytetradecanoyl-CoA; 3-Oxohexadecanoyl-CoA; (S)-3-Hydroxyhexadecanoyl-CoA; Crotonoyl-CoA; 3-Hydroxybutyryl-CoA; NAD; NADH; Acetoacetyl-CoA; Palmityl-CoA; Heptadecanoyl CoA; Stearoyl-CoA; Eicosanoyl-CoA; Acetyl-CoA; Propionyl-CoA; Butyryl-CoA; Pentanoyl-CoA; Heptanoyl-CoA; Octanoyl-CoA; Nonanoyl-CoA; Decanoyl-CoA (n-C10:0CoA); Undecanoyl-CoA; Lauroyl-CoA; Tetracosanoyl-CoA; Glutaconyl-CoA; trans-2-Hexenoyl-CoA; (2E)-Octenoyl-CoA; (2E)-Decenoyl-CoA; (2E)-Tetradecenoyl-CoA; 3Z-dodecenoyl-CoA; (2E)-Dodecenoyl-CoA; Isobutyryl-CoA; 2-Methylhexanoyl-CoA; Isovaleryl-CoA; Pristanoyl-CoA; 2-Methylbutyryl-CoA; Acrylyl-CoA; (2E)-Hexadecenoyl-CoA; trans-Octadec-2-enoyl-CoA; Hexanoyl-CoA; (3S)-3-Hydroxyadipyl-CoA; Methacrylyl-CoA; (S)-3-Hydroxyisobutyryl-CoA; 2-Methyl-3-hydroxybutyryl-CoA; 3-Methylcrotonyl-CoA; Tiglyl-CoA; Water; 3-Hydroxy-2,6-dimethyl-5-methylene-heptanoyl-CoA; trans-2-Methyl-5-isopropylhexa-2,5-dienoyl-CoA; cis-2-Methyl-5-isopropylhexa-2,5-dienoyl-CoA; 3-Hydroxypropionyl-CoA; 3-Hydroxyisovaleryl-CoA; Hydrogen Ion; 5-Carboxy-2-pentenoyl-CoA; (6Z,9Z,12Z,15Z,18Z,21Z)-3-Hydroxytetracosahexa-6,9,12,15,18,21-enoyl-CoA; Trans-2-all-cis-6,9,12,15,18,21-tetracosaheptaenoyl-CoA; (6Z,9Z,12Z,15Z,18Z,21Z)-3-Oxotetracosahexa-6,9,12,15,18,21-enoyl-CoA; (6Z,9Z,12Z,15Z,18Z)-3-Hydroxytetracosapenta-6,9,12,15,18-enoyl-CoA; (2E,6Z,9Z,12Z,15Z,18Z)-Tetracosahexa-2,6,9,12,15,18-enoyl-CoA; (6Z,9Z,12Z,15Z,18Z)-3-Oxotetracosapenta-6,9,12,15,18-enoyl-CoA

Gene Ontology:
Biological process: response to drug; fatty acid beta-oxidation; cardiolipin acyl-chain remodeling; response to insulin stimulus; glycerophospholipid biosynthetic process
Cellular component: mitochondrial inner membrane; mitochondrial nucleoid; nucleolus; mitochondrial fatty acid beta-oxidation multienzyme complex
Component: macromolecular complex; protein complex; organelle; membrane-bounded organelle; intracellular membrane-bounded organelle; mitochondrion; fatty acid beta-oxidation multienzyme complex
Function: binding; catalytic activity; lyase activity; cofactor binding; oxidoreductase activity; coenzyme binding; oxidoreductase activity, acting on ch-oh group of donors; oxidoreductase activity, acting on the ch-oh group of donors, nad or nadp as acceptor; carbon-oxygen lyase activity; hydro-lyase activity; 3-hydroxyacyl-coa dehydrogenase activity; enoyl-coa hydratase activity
Molecular function: NAD binding; fatty-acyl-CoA binding; enoyl-CoA hydratase activity; 3-hydroxyacyl-CoA dehydrogenase activity; long-chain-enoyl-CoA hydratase activity; acetyl-CoA C-acetyltransferase activity; long-chain-3-hydroxyacyl-CoA dehydrogenase activity
Process: metabolic process; cellular metabolic process; organic acid metabolic process; oxoacid metabolic process; carboxylic acid metabolic process; monocarboxylic acid metabolic process; fatty acid metabolic process; oxidation reduction; fatty acid catabolic process; fatty acid beta-oxidation

References:
PMID 14702039, PMID 15489334, PMID 19608861, PMID 17081983, PMID 8135828, PMID 8163672, PMID 7918661, PMID 7811722, PMID 7846063, PMID 8770876, PMID 9266371, PMID 9739053